Reaction: UDP + H(+) + salidroside = UDP-alpha-D-glucose + 4-tyrosol
Mass and charge balanced.
Compounds:
- UDP (MNXM1102128; chebi:58223), C9H11N2O12P2, charge -3, SMILES O=C1C=CN([C@@H]2O[C@H](COP(=O)([O-])OP(=O)([O-])[O-])[C@@H](O)[C@H]2O)C(=O)N1
- H(+) (MNXM1; mnx:PROTON), H, charge 1, SMILES [H+]
- salidroside (MNXM7761; chebi:9009), C14H20O7, charge 0, SMILES OC[C@H]1O[C@@H](OCCC2=CC=C(O)C=C2)[C@H](O)[C@@H](O)[C@@H]1O
- UDP-alpha-D-glucose (MNXM1364019; chebi:58885), C15H22N2O17P2, charge -2, SMILES O=C1C=CN([C@@H]2O[C@H](COP(=O)([O-])OP(=O)([O-])O[C@H]3O[C@H](CO)[C@@H](O)[C@H](O)[C@H]3O)[C@@H](O)[C@H]2O)C(=O)N1
- 4-tyrosol (MNXM4964; chebi:1879), C8H10O2, charge 0, SMILES OCCC1=CC=C(O)C=C1

The same reaction in each source database:
- KEGG: 4-Hydroxyphenylethanol + UDP-glucose <=> Salidroside + UDP
- MetaCyc: UDP-alpha-D-glucose + 4-tyrosol => salidroside + UDP + H+
- ModelSEED: UDP-glucose + Tyrosol = UDP + Salidroside
- ModelSEED: Tyrosol + UDP-GLUCOSE = UDP + Salidroside

Names: UDP-glucose:4-hydroxyphenylethanol 1-O-beta-D-glucosyltransferase; R05083; RXN-12370.c
EC numbers: 2.4.1; 2.4.1.-
Source identifiers: KEGG R05083, MetaCyc RXN-12370, ModelSEED rxn11646, ModelSEED rxn22830
MetaNetX MNXR152405
